Caption: The pathway for synthesis of androgens from precursors DHEA [106]. DHEA dehydroepiandrosterone, DHT dihydrotestosterone, 3β-HSD 3β-hydroxysteroid dehydrogenase deficiency, AR androgen receptor, ER estrogen receptor
Paper: The contradictory role of androgens in cutaneous and major burn wound healing. Huaikai Shi, et al. Burns Trauma. 2021;9:tkaa046. PMC8058007, F1
Pathway figure: Contradictory role of androgens in cutaneous and major burn wound healing
